Automatic matches of the figure's words to Homo sapiens gene names (unchecked): JAK2, JAK1, JAK3, TYK2
Automatic matches of the figure's words to Mus musculus gene names (unchecked): Jak2, Jak1, Jak3, Tyk2

Caption: Effector cytokines can stimulate transcription of proinflammatory signals through the Janus kinase–signal transducers and activators of transcription (JAK-STAT) signalling pathway. Intracellular JAK and tyrosine kinase (TYK) proteins are activated when a ligand binds to its receptor which induces phosphorylation and activation, which in turn activate STAT proteins. The STAT proteins dimerize and translocate to the nucleus where they bind STAT-specific response elements in target gene promotors and regulate gene transcription; including proinflammatory signals. JAK inhibitors (e.g. baricitinib and tofacitinib) are able to abrogate signalling cascades from more than one effector cytokine pathway
Paper: Giant cell arteritis: pathogenic mechanisms and new potential therapeutic targets. Matthew J. Koster, et al. BMC Rheumatol. 2017;1:2. PMC6383596, F2
Pathway figure: Effector cytokines can stimulate transcription of proinflammatory signals through the Janus kinase–signal transducers and activators of transcription (JAK-STAT) signalling pathway
